Nicotinate ribonucleotide (cpd00873) in ModelSEED biochemistry

formula C11H12NO9P, charge -2, mass 334.0; SMILES O=C([O-])c1ccc[n+]([C@@H]2O[C@H](COP(=O)([O-])[O-])[C@@H](O)[C@H]2O)c1; InChIKey JOUIQRNQJGXQDC-ZYUZMQFOSA-L

Synonyms: 1-(5-O-phosphonato-beta-D-ribofuranosyl)pyridinium-3-carboxylate; 3-carboxylato-1-(5-O-phosphonato-beta-D-ribofuranosyl)pyridinium; NaMN; Nicotinate D-ribonucleotide; NicotinateD-ribonucleotide; Nicotinic acid ribonucleotide; beta-Nicotinate D-ribonucleotide; beta-nicotinate D-ribonucleotide

KEGG C01185; MetaCyc NICOTINATE_NUCLEOTIDE; ChEBI 57502; BiGG nicrnt

Formed in:
- H2O + Nicotinamide ribonucleotide <=> NH3 + Nicotinate ribonucleotide (rxn01669, EC 3.5.1.42)
- H2O + Deamido-NAD => AMP + 2 H+ + Nicotinate ribonucleotide (rxn02154, EC 3.6.1.22, 3.6.1.9)
- H2O + ATP + PRPP + Niacin <=> ADP + Phosphate + PPi + Nicotinate ribonucleotide (rxn08981, EC 2.4.2.11, 6.3.4.21)
- H+ + PRPP + NAC => PPi + Nicotinate ribonucleotide (rxn13859)
- H+ + alpha-Ribazole 5'-phosphate + NAC => Nicotinate ribonucleotide + Dimethylbenzimidazole (rxn13861)
- 6 H+ + 5 PRPP + 3 Quinolinate => 6 PPi + 13 CO + 3 Nicotinate ribonucleotide (rxn31437)
- NAD [inside] + Nicotinate ribonucleotide [outside] <=> NAD [outside] + Nicotinate ribonucleotide [inside] (rxn48590)
Consumed in:
- PPi + Nicotinate ribonucleotide <=> H+ + PRPP + Niacin (rxn01265, EC 2.4.2.11)
- ATP + H+ + Nicotinate ribonucleotide <=> PPi + Deamido-NAD (rxn02155, EC 2.7.7.1, 2.7.7.18)
- H2O + Nicotinate ribonucleotide => Phosphate + Nicotinate D-ribonucleoside (rxn02400, EC 3.1.3.5)
- ADP + H+ + Nicotinate ribonucleotide <=> ATP + Nicotinate D-ribonucleoside (rxn02401, EC 2.7.1.173, 2.7.1.22)
- CO2 + PPi + Nicotinate ribonucleotide <=> 2 H+ + PRPP + Quinolinate (rxn02402, EC 2.4.2.19)
- Nicotinate ribonucleotide + Dimethylbenzimidazole <=> H+ + Niacin + alpha-Ribazole 5'-phosphate (rxn02897, EC 2.4.2.21)
- Nicotinate ribonucleotide + 5-hydroxybenzimidazole <=> H+ + Niacin + N1-(5-Phospho-alpha-D-ribosyl)-5-hydroxybenzimidazole (rxn10582)
- H2O + Nicotinate ribonucleotide => H+ + ribose-5-phosphate + Niacin (rxn24929, EC 3.2.2.-)
- Nicotinate ribonucleotide => ribose-5-phosphate + Niacin (rxn30965)
- H2O + 3 O2 + NH3 + Nicotinate ribonucleotide + Dimethylbenzimidazole => Phosphate + 3 Formate + 4 H+ + Riboflavin (rxn35472)
- Phenol + Nicotinate ribonucleotide => H+ + Niacin + Phenyl 5-phospho-alpha-D-ribofuranoside (rxn40358, EC 2.4.2.55)
- Adenine + Nicotinate ribonucleotide <=> H+ + Niacin + 7-alpha-D-Ribosyladenine 5'-phosphate (rxn42051)
- Nicotinate ribonucleotide + 5-methoxy-6-methylbenzimidazole <=> H+ + Niacin + 5-methoxy-6-methylbenzimidazole ribotide phosphate (rxn42384)
- Nicotinate ribonucleotide + Benzimidazole <=> H+ + Niacin + N1-(5'-phospho-alpha-D-ribosyl)-benzimidazole (rxn43847)
- Nicotinate ribonucleotide + 1H-benzimidazol-5-ol <=> H+ + Niacin + 5-hydroxybenzimidazole ribotide phosphate (rxn43942)
- Nicotinate ribonucleotide + 5-methoxy-benzimidazole <=> H+ + Niacin + 5-methoxybenzimidazole ribotide phosphate (rxn44112)
- Nicotinate ribonucleotide + p-Cresol => H+ + Niacin + 4-methylphenyl 5-phospho-alpha-D-ribofuranoside (rxn44689)
- Nicotinate ribonucleotide + 2-methyladenine <=> H+ + Niacin + 2-methyladenine ribotide phosphate (rxn45902)
- Nicotinate ribonucleotide + 5-methyl-1H-benzimidazole <=> H+ + Niacin + 5-methylbenzimidazole ribotide phosphate (rxn46713)